TNFRSF12A: pathway-derived functional interactions
Reactome functional interaction network. Organism: Homo sapiens.

- TNFRSF12A is acted on by [catalysis] ADRM1, PSMA1, PSMA2, PSMA3, PSMA4, PSMA5, PSMA6, PSMA7, PSMB1, PSMB2, PSMB3, PSMB4, PSMB5, PSMB6, PSMB7, PSMC1, PSMC2, PSMC3, PSMC4, PSMC5, PSMC6, PSMD1, PSMD11, PSMD12, PSMD13, PSMD14, PSMD2, PSMD3, PSMD6, PSMD7, PSMD8, SEM1.
- TNFRSF12A is functionally linked, without direction, to [same complex, same reaction, shared input] BIRC2, BIRC3, MAP3K14, TRAF2, TRAF3.
- TNFRSF12A is functionally linked, without direction, to [same complex, shared input] TNFSF12.